Autophagy and NFKB fight for fate
Autophagy and NF-κB fight for fate. Gutian Xiao. Cytokine Growth Factor Rev. ;18(3-4):233-243. PMC2810660, F4

Multiple mechanisms are involved in autophagy-mediated tumor suppression: limit genotoxic damage and maintain chromosome stability by removing damaged or surplus organelles (e.g. mitochondria and endoplasmic reticulum); restrict inflammation by controlling NF-κB activation, blocking cell necrosis, eliminating pathogens; regulating signaling involved in tumorigenesis (particularly, the cell survival and proliferation signaling, e.g. mTOR, NF-κB) by modulating signaling regulatory proteins (e.g. mTOR) or by degrading signaling regulatory proteins (e.g. IKK, NIK), long-lived proteins, proteasome and other organelles; or direct kill harmful cells by type II programmed cell death/autophagic cell death. While autophagy plays an essential role in preventing tumor formation, it may also contribute to tumor progression by allowing tumor cells survival under metabolic stress (low-oxygen and low-nutrient, a common occurrence in tumors). In addition, it may protect some tumor cells against anticancer treatments by blocking the apoptotic pathway and lowering immune-mediated tumor surveillance (also see ).
